Organism: Bifidobacteriaceae
Source: RegPrecise 3
Regulator type: Transcription factor
Genomes: Bifidobacterium longum NCC2705 (1 genes); Bifidobacterium adolescentis ATCC 15703 (3 genes); Bifidobacterium dentium Bd1 (3 genes); Bifidobacterium breve DSM 20213 (1 genes); Bifidobacterium angulatum DSM 20098 (1 genes)
Most common sites: AACTACCAATTGGTAATT, AGTTACCAAATGGTAGTT, AACTACCATTTGGTAACT, AAATACCAATTGGTAATT, AGTTACCATATGGTAGTT, AACTACCATATGGTAACT

Regulated gene orthologs, most conserved first:
- bglX2 (Beta-glucosidase (EC 3.2.1.21)): 5 of 5 genomes (BL1757, BAD_1197, BDP_1671, BIFBRE_00462, BIFANG_00887)
- bglT (Predicted beta-glucoside permease, MFS family): 2 of 5 genomes (BAD_1209, BDP_1681)
- bgrT4 (Predicted beta-glucoside specific transcriptional regulator, TetR family): 2 of 5 genomes (BAD_1210, BDP_1682)

Regulog: BgrT2 - Bifidobacteriaceae
Biological process: Beta-glucosides utilization
Regulator family: TetR
